vibriobactin biosynthesis (MetaCyc pathway; reactions matched in BKMS-react)

- no enzyme assigned; 2,3-dihydroxybenzoate-[aryl-carrier protein] ligase (EC 6.2.1.71) [Escherichia coli K-12 entE; Bacillus subtilis subsp. subtilis str. 168 dhbE]: ATP + 2,3-dihydroxybenzoate = diphosphate + (2,3-dihydroxybenzoyl)adenylate
   note: the first step of two-step reaction (see R12777, R01504+R12776); natural substrates
   ids: KEGG R01504; MetaCyc DHBAMPLIG-RXN; BRENDA BR53292
-  (EC 6.3.2): 2,3-dihydroxybenzoyl-[VibB] + L-threonine + VibF non-ribosomal peptide synthetase + ATP = dihydroxyphenyl-5-methyloxazoline-[VibF] + holo-[VibB aryl-carrier protein] + H2O + AMP + diphosphate + H+
   note: natural substrates, generic, protein
   ids: MetaCyc RXN-10989
- no enzyme assigned: 2,3-dihydroxybenzoyl-[VibB] + norspermidine = norspermidine-2,3-dihydroxybenzoate + holo-[VibB aryl-carrier protein] + H+
   note: natural substrates, generic, protein
   ids: MetaCyc RXN-10990
- no enzyme assigned: (2,3-dihydroxybenzoyl)adenylate + holo-[VibB aryl-carrier protein] = 2,3-dihydroxybenzoyl-[VibB] + AMP + H+
   note: natural substrates, generic, protein
   ids: MetaCyc RXN-10991
- no enzyme assigned: dihydroxyphenyl-5-methyloxazoline-[VibF] + norspermidine-2,3-dihydroxybenzoate = dihydroxyphenyl-5-methyloxazoline-norspermidine-2,3-dihydroxybenzoate + VibF non-ribosomal peptide synthetase + H+
   note: natural substrates, generic, protein
   ids: MetaCyc RXN-10992
- no enzyme assigned: dihydroxyphenyl-5-methyloxazoline-[VibF] + dihydroxyphenyl-5-methyloxazoline-norspermidine-2,3-dihydroxybenzoate = vibriobactin + VibF non-ribosomal peptide synthetase
   note: natural substrates, generic, protein
   ids: MetaCyc RXN-10993
Gene names in square brackets are Swiss-Prot proteins with that EC number.